A lipid-related gene of Danio rerio (LIPID MAPS Proteome Database).

Similarity: Belongs to the acyl-CoA dehydrogenase family.
GO function: acyl-CoA dehydrogenase activity (IEA); flavin adenine dinucleotide binding (IEA)
Domains: Acyl-CoA dehydrogenase, conserved site; Acyl-CoA dehydrogenase/oxidase C-terminal; Acyl-CoA dehydrogenase/oxidase, N-terminal; Acyl-CoA dehydrogenase/oxidase, N-terminal and middle domain; Acyl-CoA oxidase/dehydrogenase, central domain

Together, these records describe acadl, acyl-CoA dehydrogenase, long chain (Danio rerio).